p-coumaric acid
Homo sapiens, Comparative Toxicogenomics Database, MeSH C495469

P-coumaric acid results in decreased activity of protein:
- UGT1A1, UGT1A10, UGT1A3, UGT1A7, UGT1A8, UGT2B15, UGT2B17, UGT2B4, UGT2B7 (PMID 35868516)
- CYP1A1, CYP1A2 (PMID 15841493)
- PCK1, PYGL (PMID 34342938)
- HLCS (PMID 26303405)

P-coumaric acid results in increased expression of protein:
- ATF4, DDIT3, TP53 (PMID 29879413)
- SLC2A4 (PMID 34342938)

P-coumaric acid results in decreased expression of protein:
- BCL2L1, HSPA5 (PMID 29879413)
- PTGS2 (PMID 15841493)

P-coumaric acid results in increased phosphorylation of protein:
- EIF2AK3, EIF2S1 (PMID 29879413)

P-coumaric acid results in increased activity of protein:
- GYS2 (PMID 34342938)
- SULT1A1 (PMID 16308312)

P-coumaric acid results in increased expression of mRNA:
- NOS3 (PMID 15740983)

Interactions in context:
- [p-coumaric acid co-treated with procyanidin B1] results in increased expression of and results in increased phosphorylation of AKT protein (PMID 34342938)
- p-coumaric acid results in increased expression of and results in increased phosphorylation of AKT protein (PMID 34342938)
- [p-coumaric acid co-treated with procyanidin B1] results in decreased expression of and results in decreased phosphorylation of GSK3B protein (PMID 34342938)
- p-coumaric acid results in decreased expression of and results in decreased phosphorylation of GSK3B protein (PMID 34342938)
- [procyanidin B1 co-treated with p-coumaric acid] results in increased activity of GYS2 protein (PMID 34342938)
- [p-coumaric acid co-treated with procyanidin B1] results in increased expression of and results in increased phosphorylation of IRS1 protein (PMID 34342938)
- p-coumaric acid results in increased expression of and results in increased phosphorylation of IRS1 protein (PMID 34342938)
- [procyanidin B1 co-treated with p-coumaric acid] results in decreased activity of PCK1 protein (PMID 34342938)
- [p-coumaric acid co-treated with procyanidin B1] results in increased expression of and results in increased phosphorylation of PIK3R1 protein (PMID 34342938)
- p-coumaric acid results in increased expression of and results in increased phosphorylation of PIK3R1 protein (PMID 34342938)
- [procyanidin B1 co-treated with p-coumaric acid] results in decreased activity of PYGL protein (PMID 34342938)
- [procyanidin B1 co-treated with p-coumaric acid] results in increased expression of SLC2A4 protein (PMID 34342938)
- TYR protein results in increased oxidation of p-coumaric acid (PMID 20685355)
- [TYR protein results in increased oxidation of p-coumaric acid] which results in decreased abundance of Glutathione (PMID 20685355)

Effects on cell and tissue processes:
- p-coumaric acid results in increased apoptotic process, in HT29 Cells (PMID 29879413)
- p-coumaric acid results in increased apoptotic process, in Colon, Cell Line, Tumor (PMID 29879413)
- p-coumaric acid results in decreased cell growth, in HT29 Cells (PMID 29879413)
- p-coumaric acid results in decreased cell growth, in Colon, Cell Line, Tumor (PMID 29879413)
- p-coumaric acid results in decreased cell population proliferation, in HT29 Cells (PMID 29879413)
- p-coumaric acid results in decreased cell population proliferation, in Colon, Cell Line, Tumor (PMID 29879413)
- p-coumaric acid inhibits the reaction [[Arachidonic Acid co-treated with Iron] results in increased glutathione metabolic process], in Hep G2 Cells (PMID 30626086)
- p-coumaric acid inhibits the reaction [[[Arachidonic Acid co-treated with Iron] results in increased glutathione metabolic process] which results in decreased abundance of Glutathione], in Hep G2 Cells (PMID 30626086)
- p-coumaric acid inhibits the reaction [[Arachidonic Acid co-treated with Iron] results in increased negative regulation of cell population proliferation], in Hep G2 Cells (PMID 30626086)
- p-coumaric acid inhibits the reaction [Ethanol results in increased negative regulation of cell population proliferation], in Liver, Cell Line (PMID 32151596)
- p-coumaric acid inhibits the reaction [Ethanol results in increased negative regulation of cell population proliferation], in Hep G2 Cells (PMID 32151596)
- [p-coumaric acid co-treated with procyanidin B1] results in increased negative regulation of gluconeogenesis, in Cell Line, Tumor, Hep G2 Cells (PMID 34342938)
- p-coumaric acid results in increased negative regulation of gluconeogenesis, in Cell Line, Tumor, Hep G2 Cells (PMID 34342938)
- AGL 2263 inhibits the reaction [p-coumaric acid inhibits the reaction [INS protein results in increased negative regulation of glucose import]], in Cell Line, Tumor, Hep G2 Cells (PMID 34342938)
- AZD8186 inhibits the reaction [p-coumaric acid inhibits the reaction [INS protein results in increased negative regulation of glucose import]], in Cell Line, Tumor, Hep G2 Cells (PMID 34342938)
- [p-coumaric acid co-treated with procyanidin B1] inhibits the reaction [[INS protein results in increased negative regulation of glucose import] which results in decreased transport of Glucose], in Cell Line, Tumor, Hep G2 Cells (PMID 34342938)
- p-coumaric acid inhibits the reaction [INS protein results in increased negative regulation of glucose import], in Cell Line, Tumor, Hep G2 Cells (PMID 34342938)
- p-coumaric acid inhibits the reaction [[INS protein results in increased negative regulation of glucose import] which results in decreased transport of Glucose], in Cell Line, Tumor, Hep G2 Cells (PMID 34342938)
- AGL 2263 inhibits the reaction [p-coumaric acid inhibits the reaction [INS protein results in increased negative regulation of glycogen biosynthetic process]], in Cell Line, Tumor, Hep G2 Cells (PMID 34342938)
- AZD8186 inhibits the reaction [p-coumaric acid inhibits the reaction [INS protein results in increased negative regulation of glycogen biosynthetic process]], in Cell Line, Tumor, Hep G2 Cells (PMID 34342938)
- [p-coumaric acid co-treated with procyanidin B1] inhibits the reaction [INS protein results in increased negative regulation of glycogen biosynthetic process], in Cell Line, Tumor, Hep G2 Cells (PMID 34342938)
- p-coumaric acid inhibits the reaction [INS protein results in increased negative regulation of glycogen biosynthetic process], in Cell Line, Tumor, Hep G2 Cells (PMID 34342938)
- p-coumaric acid inhibits the reaction [Ethanol results in increased nuclear fragmentation involved in apoptotic nuclear change], in Liver, Cell Line (PMID 32151596)
- p-coumaric acid inhibits the reaction [Ethanol results in increased nuclear fragmentation involved in apoptotic nuclear change], in Hep G2 Cells (PMID 32151596)
- [p-coumaric acid co-treated with procyanidin B1] results in increased positive regulation of glucose metabolic process, in Cell Line, Tumor, Hep G2 Cells (PMID 34342938)
- p-coumaric acid results in increased positive regulation of glucose metabolic process, in Cell Line, Tumor, Hep G2 Cells (PMID 34342938)
- p-coumaric acid inhibits the reaction [Ethanol results in increased positive regulation of mitochondrial depolarization], in Liver, Cell Line (PMID 32151596)
- p-coumaric acid inhibits the reaction [Ethanol results in increased positive regulation of mitochondrial depolarization], in Hep G2 Cells (PMID 32151596)
- p-coumaric acid inhibits the reaction [[Arachidonic Acid co-treated with Iron] results in increased positive regulation of reactive oxygen species biosynthetic process], in Hep G2 Cells (PMID 30626086)
- p-coumaric acid inhibits the reaction [Ethanol results in increased positive regulation of reactive oxygen species biosynthetic process], in Liver, Cell Line (PMID 32151596)
- p-coumaric acid inhibits the reaction [Ethanol results in increased positive regulation of reactive oxygen species biosynthetic process], in Hep G2 Cells (PMID 32151596)
- p-coumaric acid affects regulation of mitochondrial membrane potential, in HT29 Cells (PMID 29879413)
- p-coumaric acid affects regulation of mitochondrial membrane potential, in Colon, Cell Line, Tumor (PMID 29879413)
